Boron
Rattus norvegicus, Comparative Toxicogenomics Database, MeSH D001895

Interactions in context:
- [boric acid results in increased abundance of Boron] which affects the expression of BAX mRNA (PMID 33137424)
- [boric acid results in increased abundance of Boron] which affects the expression of BAX protein (PMID 33137424)
- [boric acid results in increased abundance of Boron] which results in decreased expression of BCL2 mRNA (PMID 33137424)
- [boric acid results in increased abundance of Boron] which results in decreased expression of BCL2 protein (PMID 33137424)
- [boric acid results in increased abundance of Boron] inhibits the reaction [bisphenol A results in decreased activity of CAT protein] (PMID 30997025)
- Boron inhibits the reaction [Dietary Fats results in decreased activity of CAT protein] (PMID 36419211)
- Boron inhibits the reaction [Dietary Fats results in increased expression of CRP mRNA] (PMID 36419211)
- [boric acid results in increased abundance of Boron] inhibits the reaction [Acetaminophen results in increased expression of CST3 protein] (PMID 35020164)
- [boric acid results in increased abundance of Boron] inhibits the reaction [bisphenol A results in increased expression of GPT protein] (PMID 30997025)
- [boric acid results in increased abundance of Boron] inhibits the reaction [Acetaminophen results in increased expression of HAVCR1 protein] (PMID 35020164)
- [boric acid results in increased abundance of Boron] promotes the reaction [4-(6-bromo-1,3-benzodioxol-5-yl)-3a,4,5,9b-3H-cyclopenta(c)quinoline results in decreased secretion of IFNG protein] (PMID 33137424)
- [boric acid results in increased abundance of Boron] which affects the secretion of IFNG protein (PMID 33137424)
- [boric acid results in increased abundance of Boron] inhibits the reaction [bisphenol A results in decreased expression of IL10 mRNA] (PMID 30997025)
- [boric acid results in increased abundance of Boron] inhibits the reaction [Acetaminophen results in increased expression of IL18 protein] (PMID 35020164)
- [boric acid results in increased abundance of Boron] inhibits the reaction [bisphenol A results in increased expression of IL1B mRNA] (PMID 30997025)
- Boron inhibits the reaction [Dietary Fats results in increased expression of IL1B mRNA] (PMID 36419211)
- [boric acid results in increased abundance of Boron] promotes the reaction [4-(6-bromo-1,3-benzodioxol-5-yl)-3a,4,5,9b-3H-cyclopenta(c)quinoline results in decreased secretion of IL2 protein] (PMID 33137424)
- [boric acid results in increased abundance of Boron] which results in decreased secretion of IL2 protein (PMID 33137424)
- [boric acid results in increased abundance of Boron] which affects the secretion of IL4 protein (PMID 33137424)
- [boric acid results in increased abundance of Boron] inhibits the reaction [bisphenol A results in increased expression of IL6 mRNA] (PMID 30997025)
- Boron inhibits the reaction [Dietary Fats results in increased expression of LEP mRNA] (PMID 36419211)
- [boric acid results in increased abundance of Boron] promotes the reaction [4-(6-bromo-1,3-benzodioxol-5-yl)-3a,4,5,9b-3H-cyclopenta(c)quinoline results in decreased expression of PCNA protein] (PMID 33137424)
- [boric acid results in increased abundance of Boron] which affects the expression of PCNA protein (PMID 33137424)
- [boric acid results in increased abundance of Boron] which results in decreased expression of PCNA mRNA (PMID 33137424)
- Boron inhibits the reaction [Dietary Fats results in decreased expression of PPAR mRNA] (PMID 36419211)
- Boron inhibits the reaction [Dietary Fats results in decreased activity of SOD1 protein] (PMID 36419211)
- [boric acid results in increased abundance of Boron] inhibits the reaction [bisphenol A results in increased expression of TNF mRNA] (PMID 30997025)
- Boron inhibits the reaction [Dietary Fats results in increased expression of TNF mRNA] (PMID 36419211)

Effects on cell and tissue processes:
- [boric acid results in increased abundance of Boron] promotes the reaction [4-(6-bromo-1,3-benzodioxol-5-yl)-3a,4,5,9b-3H-cyclopenta(c)quinoline results in increased apoptotic process], in Spleen, Lymphocytes (PMID 33137424)
- [boric acid results in increased abundance of Boron] which results in increased apoptotic process, in Spleen, Lymphocytes (PMID 33137424)
- [boric acid results in increased abundance of Boron] inhibits the reaction [bisphenol A results in increased cholesterol biosynthetic process], in Plasma (PMID 30997025)
- [boric acid results in increased abundance of Boron] inhibits the reaction [[Acetaminophen affects creatinine metabolic process] which results in increased abundance of Creatinine], in Serum (PMID 35020164)
- [boric acid results in increased abundance of Boron] inhibits the reaction [[bisphenol A results in increased creatinine metabolic process] which results in increased abundance of Creatinine], in Plasma (PMID 30997025)
- [boric acid results in increased abundance of Boron] which affects developmental growth (PMID 32392305)
- Boron inhibits the reaction [Carbon Tetrachloride results in increased extracellular matrix assembly], in Liver (PMID 38500399)
- [boric acid results in increased abundance of Boron] inhibits the reaction [bisphenol A results in increased gluconeogenesis], in Plasma (PMID 30997025)
- [boric acid results in increased abundance of Boron] inhibits the reaction [bisphenol A results in decreased glutathione biosynthetic process], in Blood (PMID 30997025)
- [boric acid results in increased abundance of Boron] inhibits the reaction [bisphenol A results in decreased glutathione biosynthetic process], in Lung (PMID 30997025)
- [boric acid results in increased abundance of Boron] inhibits the reaction [bisphenol A results in decreased glutathione biosynthetic process], in Heart (PMID 30997025)
- [boric acid results in increased abundance of Boron] inhibits the reaction [bisphenol A results in decreased glutathione biosynthetic process], in Kidney (PMID 30997025)
- [boric acid results in increased abundance of Boron] inhibits the reaction [bisphenol A results in decreased glutathione biosynthetic process], in Liver (PMID 30997025)
- [boric acid results in increased abundance of Boron] inhibits the reaction [bisphenol A results in decreased glutathione biosynthetic process], in Brain (PMID 30997025)
- [boric acid results in increased abundance of Boron] inhibits the reaction [bisphenol A results in decreased glutathione biosynthetic process], in Testis (PMID 30997025)
- [boric acid results in increased abundance of Boron] which affects IgG immunoglobulin complex, in Spleen, Lymphocytes (PMID 33137424)
- [boric acid results in increased abundance of Boron] inhibits the reaction [[bisphenol A results in increased lipid catabolic process] which results in increased abundance of Malondialdehyde], in Blood (PMID 30997025)
- [boric acid results in increased abundance of Boron] inhibits the reaction [[bisphenol A results in increased lipid catabolic process] which results in increased abundance of Malondialdehyde], in Kidney (PMID 30997025)
- [boric acid results in increased abundance of Boron] inhibits the reaction [[bisphenol A results in increased lipid catabolic process] which results in increased abundance of Malondialdehyde], in Liver (PMID 30997025)
- [boric acid results in increased abundance of Boron] inhibits the reaction [[bisphenol A results in increased lipid catabolic process] which results in increased abundance of Malondialdehyde], in Heart (PMID 30997025)
- [boric acid results in increased abundance of Boron] inhibits the reaction [[bisphenol A results in increased lipid catabolic process] which results in increased abundance of Malondialdehyde], in Brain (PMID 30997025)
- [boric acid results in increased abundance of Boron] inhibits the reaction [[bisphenol A results in increased lipid catabolic process] which results in increased abundance of Malondialdehyde], in Lung (PMID 30997025)
- [boric acid results in increased abundance of Boron] inhibits the reaction [[bisphenol A results in increased lipid catabolic process] which results in increased abundance of Malondialdehyde], in Testis (PMID 30997025)
- [boric acid results in increased abundance of Boron] which affects lymphocyte proliferation, in Spleen, Lymphocytes (PMID 33137424)
- Boron inhibits the reaction [Dietary Fats results in increased membrane lipid catabolic process], in Blood (PMID 36419211)
- Boron inhibits the reaction [Dietary Fats results in increased membrane lipid catabolic process], in Kidney (PMID 36419211)
- [boric acid results in increased abundance of Boron] inhibits the reaction [bisphenol A results in decreased superoxide dismutase activity], in Erythrocytes (PMID 30997025)
- [boric acid results in increased abundance of Boron] inhibits the reaction [bisphenol A results in decreased superoxide dismutase activity], in Lung (PMID 30997025)
- [boric acid results in increased abundance of Boron] inhibits the reaction [bisphenol A results in decreased superoxide dismutase activity], in Liver (PMID 30997025)
- [boric acid results in increased abundance of Boron] inhibits the reaction [bisphenol A results in decreased superoxide dismutase activity], in Brain (PMID 30997025)
- [boric acid results in increased abundance of Boron] inhibits the reaction [bisphenol A results in decreased superoxide dismutase activity], in Testis (PMID 30997025)
- [boric acid results in increased abundance of Boron] inhibits the reaction [bisphenol A results in decreased superoxide dismutase activity], in Heart (PMID 30997025)
- [boric acid results in increased abundance of Boron] inhibits the reaction [bisphenol A results in decreased superoxide dismutase activity], in Kidney (PMID 30997025)
- [boric acid results in increased abundance of Boron] inhibits the reaction [bisphenol A results in increased triglyceride biosynthetic process], in Plasma (PMID 30997025)
